A biosynthetic gene cluster
Organism: Streptomyces griseus subsp. griseus nbrc 13350  (NCBI taxon 455632)
Biosynthetic class: terpene, Sesquiterpene (precursor FPP; synthases SGR2079)
Locus: AP009493.1, positions 2460742-2461749. Evidence linking the locus to the compound: Gene expression correlated with compound production [doi:10.1074/jbc.m111.265652]
Annotation: completeness complete, quality high, entry pending.

Genes, in cluster order
- SGR_2079 (BAG18908.1): putative terpene cyclase. predicted role: biosynthetic; domains Terpene_synth_C

References: doi:10.1074/jbc.m111.265652

This cluster makes (+)-caryolan-1-ol (MIBiG BGC0002786).

Compounds
- (+)-caryolan-1-ol: C15H26O, 222.1984 Da; class Sesquiterpenoid; moieties hydroxl group; SMILES C[C@]12CCC[C@](C1)([C@@H]3CC([C@H]3CC2)(C)C)O; structure evidence: Experimental values match with authentic standard [doi:10.1074/jbc.m111.265652]; database ids npatlas:NPA002153